Relations of Homo sapiens CXCR3 in NCI Pathway Interaction Database, through Pathway Commons
Pathway Commons derived these pairs by rule from the database's reactions. Any PMIDs belong to those reactions, and may not test the pair.

CXCR3 catalyses a step that precedes the step catalysed by SLC24A1 [PMID 1313429, 1708307, 3919143, 7683662, 7750573, 8125934 and 34 more]; SLC24A2 [PMID 1313429, 1708307, 3919143, 7683662, 7750573, 8125934 and 34 more].